Erucic acid
KEGG compound C08316
Also called: (13Z)-Docosenoic acid; cis-13-Docosenoic acid

Properties:
- Formula: C22H42O2
- Exact mass: 338.3185
- Mol weight: 338.57

Reactions:
- Docosenoyl-CoA + H2O <=> CoA + Erucic acid (R08187, EC 3.1.2.-)

Pathways:
- Biosynthesis of unsaturated fatty acids (map01040)

Classification:
- Compounds with biological roles > Lipids > Fatty acids > Unsaturated fatty acids
- Lipids > FA  Fatty acyls > FA01 Fatty Acids and Conjugates > FA0103 Unsaturated fatty acids > Monounsaturated fatty acids
- Phytochemical compounds > Fatty acids related compounds > Fatty acids > Unsaturated fatty acids

Cross-references:
- CAS: 112-86-7
- PubChem: 10514
- ChEBI: 28792
- LIPIDMAPS: LMFA01030089
- KNApSAcK: C00001217
- PDB-CCD: 08O[PDBj]
- NIKKAJI: J10.102H
